# The Photosynthetic Reaction Center (PRC) Family (TC 3.E.2)

Transporter Classification Database family. Class 3: Primary Active Transporters; subclass 3.E: Light absorption-driven transporters. 6 transport systems.

3.E.2.1.1  Photosynthetic reaction center (RC). Chromatophores containing the RC and light harvesting complex, LH1, can interface with a conducting support to allow capture and conversion of solar energy as an alternative fuel source (Harrold et al. 2013). This RC may catalyze transmembrane electron transfer, as for members of TC class 5 (Khatypov et al. 2017). Cytochrome bc1 and the reaction centre complex are in proximity in live Rhodobacter sphaeroides cells (Vasilev et al. 2021). Dipyridamole (DIP) alters the efficiency of energy transfer from the light-harvesting complex LH2 to the LH1-reaction center core complex and to produce the long-wavelength ("red") shift of the absorption band of light-harvesting bacteriochlorophyll molecules in the IR spectral region at 840-900 nm (Knox et al. 2022). This shift is associated with the membrane transition to the energized state. DIP reduces the photooxidized bacteriochlorophyll of the reaction center, which accelerated electron flow along the electron transport chain, thereby stimulating generation of the transmembrane potential on the chromatophore membrane (Knox et al. 2022). Tools for analyzing protonation states and for tracing proton transfer pathways have been developed with examples from the Rb. sphaeroides photosynthetic reaction centers (Wei et al. 2023).
  Example: PRC of Rhodobacter sphaeroides [Photosynthetic bacteria]
  Proteins: puhA (P0C0Y7) - Reaction center protein H chain - Cereibacter sphaeroides (Rhodobacter sphaeroides) - 1 TMS - Cellular chromatophore membrane / Single-pass membrane protein; pufL (P0C0Y8) - Reaction center protein L chain - Cereibacter sphaeroides (Rhodobacter sphaeroides) - 5 TMS - Cellular chromatophore membrane / Multi-pass membrane protein; pufM (P0C0Y9) - Reaction center protein M chain - Cereibacter sphaeroides (Rhodobacter sphaeroides) - 5 TMS - Cellular chromatophore membrane / Multi-pass membrane protein; petB (Q02761) - Cytochrome b - Cereibacter sphaeroides (Rhodobacter sphaeroides) - 10 TMS - Cell membrane / Multi-pass membrane protein; petA (Q02762) - Ubiquinol-cytochrome c reductase iron-sulfur subunit - Cereibacter sphaeroides (Rhodobacter sphaeroides) - 1 TMS - Cell membrane / Single-pass membrane protein
  Structures: 1AIG, 1AIJ, 1DS8, 1DV3, 1DV6, 1E14, 1E6D, 1F6N, 1FNP, 1FNQ, 1JGW, 1JGX, 1JGY, 1JGZ, 1JH0, 1K6L, 1K6N, 1KBY, 1L9B, 1L9J, 1M3X, 1MPS, 1OGV, 1PCR, 1PSS, 1PST, 1QOV, 1RG5, 1RGN, 1RQK, 1RVJ, 1RY5, 1RZH, 1RZZ, 1S00, 1UMX, 1YF6, 1YST, 1Z9J, 1Z9K, 2BNP, 2BNS, 2BOZ, 2GMR, 2GNU, 2HG3, 2HG9, 2HH1, 2HHK, 2HIT, 2HJ6, 2J8C, 2J8D, 2JIY, 2JJ0, 2RCR, 2UWS, 2UWT, 2UWU, 2UWV, 2UWW, 2UX3, 2UX4, 2UX5, 2UXJ, 2UXK, 2UXL, 2UXM, 3DSY, 3DTA, 3DTR, 3DTS, 3DU2, 3DU3, 3DUQ, 4RCR, 2FYN, 2NUK, 2NUM, 2NVE, 2NVF, 2NVG, 2NWF, 2QJK, 2QJP, 2QJY, 3I4D, 3V3Y, 3V3Z, 3ZUM, 3ZUW, 4H99, 4H9L, 4HBH, 4HBJ, 4IN7, 4LWY, 4N7K, 4TQQ, 4V9G, 2wx5, 4in5, 4in6, 4n7l, 5kkz, 5lri, 5lse, 5LSE, 5V33, 5KLI
  PMIDs: 6095283, 2126457, 2036404, 3054889, 2819866, 9537989, 1645718, 16593385, 3329732, 2176595, 2821272
  Pfam: PF00124, PF05239, PF03967, PF00355, PF10399, PF00032, PF00033

3.E.2.1.2  Reaction Center of four subunits, PufC, PufM, PufL and PuhA together with light-harvesting complex 1 of two subunits, LH1α and LH1β. The 3-D structure of the supercomplex with both RC and LH1 has been solved to 1.9 Å resolution (Kishi et al. 2020). The QB quinone binding site is converted to QBH2 upon light-induced reduction and QBH2 is transported to the quinone pool in the membrane through the LH1 ring. Quinone transport in Tch. tepidum occurs through the size-restricted hydrophobic channels in the closed LH1 ring and are consistent with structural studies that have revealed narrow hydrophobic channels in the Tch. tepidum LH1 transmembrane region (Kishi et al. 2020). The cryo-EM structure of the Rhodobacter sphaeroides RC-LH1 core monomer complex has been solved at 2.5 Å (Qian et al. 2021).
  Example: Reaction Center + light harvesting complex 1 of Thermochromatium tepidum (Chromatium tepidum) PufC, reaction center cytochrome c subunit, 404 aas, D2Z0P5 PufM, reaction center M subunit, 325 aas and 5 TMSs, A8ASG6 PufL, reaction center L subunit, 281 aas and 5 TMSs, D2Z0P3 PuhA, reaction center H subunit, 259 aas and one N-terminal TMS, D2Z0P9 PufA, LH1α, light harvesting complex subunit α of 61 aas and 1 TMS PufB, LH1β, light harvesting complex subunit β of 47 aas and 1 TMS
  Proteins: pufC (D2Z0P5) - Photosynthetic reaction center cytochrome c subunit - Thermochromatium tepidum (Chromatium tepidum); A8ASG6 - Reaction center protein M chain - Thermochromatium tepidum - 5 TMS - Cellular chromatophore membrane / Multi-pass membrane protein; D2Z0P3 - Photosynthetic reaction center L subunit - Thermochromatium tepidum - 5 TMS - Membrane / Multi-pass membrane protein; D2Z0P9 - Photosynthetic reaction center H subunit - Thermochromatium tepidum - 1 TMS; D2Z0P2 - LH1 alpha polypeptide - Thermochromatium tepidum - 1 TMS; D2Z0P1 - LH1 beta polypeptide - Thermochromatium tepidum - 1 TMS

3.E.2.1.3  The Reaction Center (RC)-Light Harvesting (LH) complex of Roseiflexus castenholzii, PufA-PufB-PufC-PufM, of 42 aas and 1 TMS, of 55 aas and 1 TMS, of 320 aas and 1 N-terminal TMS, and of 641 aas with 11 or 12 TMSs, respectively. Carotenoid (Car) pigments perform central roles in photosynthesis-related light harvesting (LH), photoprotection, and assembly of functional pigment-protein complexes. Xin et al. 2023 analyzed native RC-LH (nRC-LH) and Car-depleted RC-LH (dRC-LH) complexes in Roseiflexus castenholzii, a chlorosome-less filamentous anoxygenic phototroph that forms the deepest branch of photosynthetic bacteria. Newly identified exterior Cars functioned with the bacteriochlorophyll B800 to block the proposed quinone channel between LHα and LHβ subunits in the nRC-LH, forming a sealed LH ring that was disrupted by transmembrane helices from cytochrome c and subunit X to allow quinone shuttling. dRC-LH lacked subunit X, leading to an exposed LH ring with a larger opening, which together accelerated the quinone exchange rate. The authors also assigned amino acid sequences to subunit X and two hypothetical proteins (Y and Z) that functioned in forming the quinone channel and stabilizing the RC-LH interactions. The structural basis by which Cars assembly regulates the architecture and quinone exchange of bacterial RC-LH complexes (Xin et al. 2023).
  Example: PufABCM of Roseiflexus castenholzii
  Substrates: hydron
  Proteins: Q83XD1 - Alpha subunit of light-harvesting 1 - Roseiflexus castenholzii - 1 TMS; Q83XD2 - Beta subunit of light-harvesting 1 - Roseiflexus castenholzii - 1 TMS; Q83XC9 - Cytochrome subunit of photosynthetic reaction center - Roseiflexus castenholzii - 1 TMS; Q83XD0 - Reaction center protein L chain - Roseiflexus castenholzii - 11 TMS - Membrane / Multi-pass membrane protein

3.E.2.2.1  Cyanobacterial photosystem II in thylakoid membranes (Sarcina et al. 2006). Photosynthetic water oxidation is catalyzed by the Mn4CaO5 cluster of photosystem II (PSII) with linear progression through five S-state intermediates (S0 to S4). To reveal the mechanism of water oxidation, Suga et al. 2019 analyzed structures of PSII of Thermosynechococcus vulcanus in the S1, S2, and S3 states by x-ray free-electron laser serial crystallography. No insertion of water was found in S2, but flipping of D1 Glu189 upon transition to S3 led to the opening of a water channel and provided a space for incorporation of an additional oxygen ligand, resulting in an open cubane Mn4CaO6 cluster with an oxyl/oxo bridge. Structural changes of PSII between the different S states revealed cooperative action of substrate water access, proton release, and dioxygen formation in photosynthetic water oxidation (Suga et al. 2019). The oxygen-evolving complex (OEC) is located at a node of five water channels involved in proton release, balancing the net charge of the OEC, and inlet of substrate water (Shen 2015). The PsbJ protein is required for photosystem II activity in centers lacking the PsbO and PsbV lumenal subunits (Choo et al. 2021).
  Example: PRC of Synechococcus PCC7942 Photosystem II PsbA, 360 aas, P04996 PsbC, 461 aas, P11004 PsbD, 352 aas, P11005 PsbE, 83 aas, Q8KPP3 PsbF, 44 aas. Q8KPP2 PsbJ, 39 aas, Q8KPP0 PsbK, 45 aas, Q79AV1 PsbI, 39 aas, Q31MI4 PsbL, 40 aas, Q8KPP1 PsbM, 35 aas, Q31QD8 [The mechanisms by which protons move into the buried active sites of Photosystem II (PSII), bacterial RCs (bRCs) and through the proton pumps, Bacteriorhodopsin (bR), Complex I and Cytochrome c oxidase (CcO), have been reviewed by Kaur et al. 2021. These proteins all use water filled proton transfer paths. The proton pumps, that move protons uphill from low to high concentration compartments, also utilize Proton Loading Sites (PLS), that transiently load and unload protons, and gates, which block backflow of the protons. PLS and gates must be synchronized so PLS proton affinity is high when the gate opens to the side with few protons and low when the path is open to the high concentration side. Proton transfer paths have different design features (Kaur et al. 2021)., Photosystem II (PSII) utilizes light energy to split water, and the electrons extracted from water are transferred to QB, a plastoquinone molecule bound to the D1 subunit of PSII (Kamada et al. 2023). Many artificial electron acceptors (AEAs) with molecular structures similar to that of plastoquinone can accept electrons from PSII. Kamada et al. 2023 solved the crystal structure of PSII treated with three different AEAs, 2,5-dibromo-1,4-benzoquinone, 2,6-dichloro-1,4-benzoquinone, and 2-phenyl-1,4-benzoquinone, at 1.95 to 2.10 Å resolution. The results showed that all AEAs substitute for QB and are bound to the QB-binding site (QB site) to receive electrons, but their binding strengths are different, resulting in differences in their efficiencies to accept electrons. The acceptor 2-phenyl-1,4-benzoquinone binds most weakly to the QB site and showed the highest oxygen-evolving activity, implying a reverse relationship between the binding strength and oxygen-evolving activity. A novel quinone-binding site, designated the QD site, was discovered, which is located in the vicinity of QB site and close to the QC site, a binding site reported previously. This QD site is expected to play a role as a channel or a storage site for quinones to be transported to the QB site (Kamada et al. 2023). Flv3A facilitates O2 photoreduction and affects H2 photoproduction independently of Flv1A in diazotrophic Anabaena filaments (Santana-Sánchez et al. 2023)., Cyanobacteria; eukaryotic chloroplasts]
  Substrates: hydron
  Proteins: psbA2 (P04997) - Photosystem II protein D1 2 - Synechococcus elongatus (strain ATCC 33912 / PCC 7942 / FACHB-805) (Anacystis nidulans R2) - 8 TMS - Cellular thylakoid membrane / Multi-pass membrane protein; psbC (P11004) - Photosystem II CP43 reaction center protein - Synechococcus elongatus (strain ATCC 33912 / PCC 7942 / FACHB-805) (Anacystis nidulans R2) - 6 TMS - Cellular thylakoid membrane / Multi-pass membrane protein; psbD1 (P11005) - Photosystem II D2 protein - Synechococcus elongatus (strain ATCC 33912 / PCC 7942 / FACHB-805) (Anacystis nidulans R2) - 6 TMS - Cellular thylakoid membrane / Multi-pass membrane protein; psbE (Q8KPP3) - Cytochrome b559 subunit alpha - Synechococcus elongatus (strain ATCC 33912 / PCC 7942 / FACHB-805) (Anacystis nidulans R2) - 1 TMS; psbF (Q8KPP2) - Cytochrome b559 subunit beta - Synechococcus elongatus (strain ATCC 33912 / PCC 7942 / FACHB-805) (Anacystis nidulans R2) - 1 TMS; psbJ (Q8KPP0) - Photosystem II reaction center protein J - Synechococcus elongatus (strain ATCC 33912 / PCC 7942 / FACHB-805) (Anacystis nidulans R2) - 1 TMS - Cellular thylakoid membrane / Single-pass membrane protein; psbK (Q79AV1) - Photosystem II reaction center protein K - Synechococcus elongatus (strain ATCC 33912 / PCC 7942 / FACHB-805) (Anacystis nidulans R2) - 1 TMS - Cellular thylakoid membrane / Single-pass membrane protein; psbI (Q31MI4) - Photosystem II reaction center protein I - Synechococcus elongatus (strain ATCC 33912 / PCC 7942 / FACHB-805) (Anacystis nidulans R2) - 1 TMS - Cellular thylakoid membrane / Single-pass membrane protein; psbL (Q8KPP1) - Photosystem II reaction center protein L - Synechococcus elongatus (strain ATCC 33912 / PCC 7942 / FACHB-805) (Anacystis nidulans R2) - 1 TMS - Cellular thylakoid membrane / Single-pass membrane protein; psbM (Q31QD8) - Photosystem II reaction center protein M - Synechococcus elongatus (strain ATCC 33912 / PCC 7942 / FACHB-805) (Anacystis nidulans R2) - 1 TMS - Cellular thylakoid membrane / Single-pass membrane protein
  PMIDs: 3098559, 2108129, 3138165
  Pfam: PF00124, PF00421

3.E.2.2.2  Cyanobacterial thylakoid membrane photosystem II. Biophotovoltaic devices can be used to employ cyanobacteria such as Synechocystis PCC6803 at the anode of a microbial fuel cell to generate electrical power (Cereda et al. 2014).
  Example: PRC of Synechocystis PCC6803 Photosystem II [Cyanobacteria]
  Substrates: hydron
  Proteins: psbD (P09192) - Photosystem II D2 protein - Synechocystis sp. (strain ATCC 27184 / PCC 6803 / Kazusa) - 7 TMS - Cellular thylakoid membrane / Multi-pass membrane protein; psbC (P09193) - Photosystem II CP43 reaction center protein - Synechocystis sp. (strain ATCC 27184 / PCC 6803 / Kazusa) - 8 TMS - Cellular thylakoid membrane / Multi-pass membrane protein; psbA2 (P16033) - Photosystem II protein D1 2 - Synechocystis sp. (strain ATCC 27184 / PCC 6803 / Kazusa) - 8 TMS - Cellular thylakoid membrane / Multi-pass membrane protein; petD (P27589) - Cytochrome b6-f complex subunit 4 - Synechocystis sp. (strain ATCC 27184 / PCC 6803 / Kazusa) - 3 TMS - Cellular thylakoid membrane / Multi-pass membrane protein; petB (Q57038) - Cytochrome b6 - Synechocystis sp. (strain ATCC 27184 / PCC 6803 / Kazusa) - 5 TMS - Cellular thylakoid membrane / Multi-pass membrane protein
  Structures: 6WJ6
  PMIDs: 2499875, 2123543, 8905231, 1498597, 8068689, 9512353, 8590279, 3130247, 2105233, 7803459, 1590707
  Pfam: PF00124, PF00421, PF00033, PF00032

3.E.2.2.3  Multicomponent Photosystem II of A. thaliana. It consists of 2 core proteins, PsbA and PsbD, both of 353 aas; two core antenna proteins, CP43 = PsbC, 473 aas, and CP47 = PsbB, 508 aas; two cytochrome b559 subunits α and β = PsbE (55 aas) and PsbF (39 aas), respectively; twelve low molecular mass (LMM) proteins: PsbH (73 aas), PsbI (36 aas), PsbJ (40 aas), PsbK (61 aas), PsbL (38 aas), PsbM (34 aas), PsbR (140 aas), PsbT (33 aas), PsbW (133 aas), PsbX (116 aas), PsbY (189 aas), psbZ (62 aas); the oxygen evolving complex components (OEC) PsbO1 (332 aas), PsbO2 (331 aas), PsbP1 (263 aas), PsbP2 (125 aas), PsbQ (224 aas); and light harvesting complex II major constituents: (LHCB): LHCB1 (267 aas), LHCB2 (265 aas), LHCB3 (265 aas); minor constituents: LHCB4 (265 aas), LHCB5 (290 aas) and LHCB6 (258 aas) (Lu 2016). Photosystem II proteins, PsbL and PsbJ, regulate electron flow to the plastoquinone pool (Ohad et al. 2004). The structure of Chlorella ohadii photosystem II revealed protective mechanisms against environmental stress (Fadeeva et al. 2023).
  Example: Photosystem II of Arabidopsis thaliana chloroplasts with 29 constituents
  Substrates: dioxygen, plastoquinone
  Proteins: psbA (P83755) - Photosystem II protein D1 - Arabidopsis thaliana (Mouse-ear cress) - 6 TMS - Plastid / Multi-pass membrane protein; psbD (P56761) - Photosystem II D2 protein - Arabidopsis thaliana (Mouse-ear cress) - 6 TMS - Plastid / Multi-pass membrane protein; psbC (P56778) - Photosystem II CP43 reaction center protein - Arabidopsis thaliana (Mouse-ear cress) - 7 TMS; psbB (P56777) - Photosystem II CP47 reaction center protein - Arabidopsis thaliana (Mouse-ear cress) - 7 TMS; Q3ZVB1 - PSII reaction center subunit V - Arabidopsis thaliana (Mouse-ear cress); psbF (P62095) - Cytochrome b559 subunit beta - Arabidopsis thaliana (Mouse-ear cress) - 1 TMS - Plastid / Single-pass membrane protein; psbH (P56780) - Photosystem II reaction center protein H - Arabidopsis thaliana (Mouse-ear cress) - 1 TMS; psbI (P62100) - Photosystem II reaction center protein I - Arabidopsis thaliana (Mouse-ear cress) - 1 TMS - Plastid / Single-pass membrane protein; psbJ (P56781) - Photosystem II reaction center protein J - Arabidopsis thaliana (Mouse-ear cress) - 1 TMS - Plastid / Single-pass membrane protein; psbK (P56782) - Photosystem II reaction center protein K - Arabidopsis thaliana (Mouse-ear cress) - 2 TMS; psbL (P60129) - Photosystem II reaction center protein L - Arabidopsis thaliana (Mouse-ear cress) - 1 TMS - Plastid / Single-pass membrane protein; psbM (P62109) - Photosystem II reaction center protein M - Arabidopsis thaliana (Mouse-ear cress) - 1 TMS - Plastid / Single-pass membrane protein; PSBR (P27202) - Photosystem II 10 kDa polypeptide, chloroplastic - Arabidopsis thaliana (Mouse-ear cress) - 1 TMS; psbT (P61839) - Photosystem II reaction center protein T - Arabidopsis thaliana (Mouse-ear cress) - 1 TMS; PSBW (Q39194) - Photosystem II reaction center W protein, chloroplastic - Arabidopsis thaliana (Mouse-ear cress) - 2 TMS; PSBX (Q9SKI3) - Expressed protein - Arabidopsis thaliana (Mouse-ear cress) - 2 TMS; PSBY (O49347) - Photosystem II reaction center proteins PsbY, chloroplastic - Arabidopsis thaliana (Mouse-ear cress) - 4 TMS; psbZ (P56790) - Photosystem II reaction center protein Z - Arabidopsis thaliana (Mouse-ear cress) - 2 TMS; PSBO1 (P23321) - Oxygen-evolving enhancer protein 1-1, chloroplastic - Arabidopsis thaliana (Mouse-ear cress) - 1 TMS - Plastid / Peripheral membrane protein / Lumenal side; PSBO2 (Q9S841) - Oxygen-evolving enhancer protein 1-2, chloroplastic - Arabidopsis thaliana (Mouse-ear cress) - Plastid / Peripheral membrane protein / Lumenal side; PSBP1 (Q42029) - Oxygen-evolving enhancer protein 2-1, chloroplastic - Arabidopsis thaliana (Mouse-ear cress) - 1 TMS - Plastid; PSBP2 (O49344) - Putative oxygen-evolving enhancer protein 2-2 - Arabidopsis thaliana (Mouse-ear cress); PSBQ1 (Q9XFT3) - Oxygen-evolving enhancer protein 3-1, chloroplastic - Arabidopsis thaliana (Mouse-ear cress) - Plastid / Peripheral membrane protein / Lumenal side; LHCB1.1 (P0CJ48) - Chlorophyll a-b binding protein 2, chloroplastic - Arabidopsis thaliana (Mouse-ear cress) - 3 TMS - Plastid / Multi-pass membrane protein; LHCB2.1 (Q9SHR7) - Chlorophyll a-b binding protein 2.1, chloroplastic - Arabidopsis thaliana (Mouse-ear cress) - 2 TMS; LHCB3 (Q9S7M0) - Chlorophyll a-b binding protein 3, chloroplastic - Arabidopsis thaliana (Mouse-ear cress) - 2 TMS - Plastid / Multi-pass membrane protein; LHCB4.1 (Q07473) - Chlorophyll a-b binding protein CP29.1, chloroplastic - Arabidopsis thaliana (Mouse-ear cress) - 3 TMS; LHCB5 (Q9XF89) - Chlorophyll a-b binding protein CP26, chloroplastic - Arabidopsis thaliana (Mouse-ear cress) - 3 TMS; LHCB6 (Q9LMQ2) - Chlorophyll a-b binding protein, chloroplastic - Arabidopsis thaliana (Mouse-ear cress) - 2 TMS